EC 1.1.99.29: pyranose dehydrogenase (acceptor) (BRENDA) (part 5 of 5)
Reaction: a pyranose + acceptor = a pyranos-2-ulose (or a pyranos-3-ulose or a pyranos-2,3-diulose) + reduced acceptor

Protein in Leucoagaricus meleagris CCBAS 907: studied in [Volc 2002]; pdh1 (Q3L245) [Pisanelli 2010]
Substrates and products in Leucoagaricus meleagris CCBAS 907: alpha,alpha-trehalose + 1,4-benzoquinone -> 3,3'-didehydro-alpha,alpha-trehalose + hydroquinone (quinone-dependent PDH oxidizes alpha,alpha-trehalose at C-3 and C-3’, 5% of the activity with D-glucose; product: with 3-dehydro-alpha,alpha-trehalose as reaction intermediate) [Volc 2002]; D-glucose + 1,4-benzoquinone -> 3-dehydro-D-glucose + hydroquinone (simultaneous C-2 and C-3 oxidation of free D-glucose; product: or 2-dehydro-D-glucose) [Volc 2002]; erlose + 1,4-benzoquinone -> 3-dehydroerlose + hydroquinone (quinone-dependent PDH oxidizes erlose at exclusively C-3 of its terminal glucopyranosyl moiety, 9% of the activity with D-glucose) [Volc 2002]; melizitose + 1,4-benzoquinone -> 3-dehydromelizitose + hydroquinone (quinone-dependent PDH oxidizes melezitose exclusively at C-3 of its terminal glucopyranosyl moiety, 7% of the activity with D-glucose) [Volc 2002]; extremely broad substrate tolerance [Volc 2002]; D-galactose + ferricenium ion -> ? + ferrocene [Pisanelli 2010]; D-glucose + 1,4-benzoquinone -> ? [Pisanelli 2010]; D-glucose + 2-chloro-1,4-benzoquinone -> ? [Pisanelli 2010]; D-glucose + ferricenium ion -> 3-dehydro-D-glucose + ferrocene [Pisanelli 2010]; D-xylose + ferricenium ion -> ? + ferrocene [Pisanelli 2010]

Protein in Agaricus bisporus U3: studied in [Volc 1998]
Substrates and products in Agaricus bisporus U3: a pyranoside + acceptor -> a 3-dehydropyranoside (or 3,4-didehydropyranoside) + reduced acceptor [Volc 1998]; D-galactose + 1,4-benzoquinone -> 2-dehydro-D-galactose + hydroquinone (PDH oxidizes D-galactose exclusively at C-2 to produce D-lyxo-hexos-2-ulose; product: 2-keto-D-galactose) [Volc 1998]; D-glucose + 1,4-benzoquinone -> 3-dehydro-D-glucose + hydroquinone (PDH catalyzes the C-2 and C-3 oxidation of D-glucose, quinone-dependent; product: or 2-dehydro-D-glucose or 2,3-didehydro-D-glucose, products are 2-keto-D-glucose and, preferentially, 3-keto-D-glucose, both are subsequently oxidized by PDH to 2,3-diketo-D-glucose) [Volc 1998]; with 1,4-benzoquinone as electron acceptor, PDH catalyzes the oxidation of numerous monosaccharides and oligosaccharides [Volc 1998]; pyranose + acceptor -> 2-dehydropyranose (or 3-dehydropyranose or 2,3-didehydropyranose) + reduced acceptor [Volc 1998]

Protein in Agaricus bisporus 306: studied in [Volc 2000]
Substrates and products in Agaricus bisporus 306: a pyranoside + acceptor -> a 3-dehydropyranoside (or 3,4-didehydropyranoside) + reduced acceptor [Volc 2000]; D-galactose + 1,4-benzoquinone -> 2-dehydro-D-galactose + hydroquinone (quinone-dependent PDH oxidizes D-galactose exclusively at C-2) [Volc 2000]; D-glucose + 1,4-benzoquinone -> 3-dehydro-D-glucose + hydroquinone (quinone-dependent PDH catalyzes C-2 or, preferentially, C-3 dehydrogenation of D-glucose; product: or 2-dehydro-D-glucose or 2,3-didehydro-D-glucose) [Volc 2000]; D-xylose + 1,4-benzoquinone -> 2-dehydro-D-xylose + hydroquinone (quinone-dependent PDH oxidizes D-xylose at C-2 to 2-keto-D-xylose and successively at C-3 to 2,3-diketo-D-xylose; product: or 2,3-didehydro-D-xylose) [Volc 2000]; pyranose + acceptor -> 2-dehydropyranose (or 3-dehydropyranose or 2,3-didehydropyranose) + reduced acceptor [Volc 2000]

Protein in Agaricus bisporus DSM 3056: pdh1 (Q3L1D1) [Gonaus 2016]
Substrates and products in Agaricus bisporus DSM 3056: cellobiose + ferrocenium ion -> 2-dehydro-cellobiose + ferrocene [Gonaus 2016]; D-galactose + ferrocenium ion -> 2-dehydro-D-galactose + ferrocene [Gonaus 2016]; D-glucose + 1,4-benzoquinone -> 2-dehydro-D-glucose + hydroquinone [Gonaus 2016]; D-glucose + 2,2'-azino-bis(3-ethylbenzothiazoline-6-sulfonic acid) -> 2-dehydro-D-glucose + reduced 2,2'-azino-bis(3-ethylbenzothiazoline-6-sulfonic acid) [Gonaus 2016]; D-glucose + 2,6-dichlorophenolindophenol -> 2-dehydro-D-glucose + reduced 2,6-dichlorophenolindophenol [Gonaus 2016]

References:
[Volc 1998] Volc, J.; Sedmera, P.; Halada, P.; Pøikyrlová, V.; Daniel, G. C-2 and C-3 oxidation of D-Glc, and C-2 oxidation of D-Gal by pyranose dehydrogenase from Agaricus bisporus (1998), Carbohydr. Res., 310, 151-156.
[Volc 2000] Volc, J.; Sedmera, P.; Halada, P.; Pøikyrlová, V.; Haltrich, D. Double oxidation of D-xylose to D-glycero-pentos-2,3-diulose (2,3-diketo-D-xylose) by pyranose dehydrogenase from the mushroom Agaricus bisporus (2000), Carbohydr. Res., 329, 219-225.
[Volc 2002] Volc, J.; Sedmera, P.; Halada, P.; Daniel, G.; Pøikyrlová, V.; Haltrich, D. C-3 oxidation of non-reducing sugars by a fungal pyranose dehydrogenase: spectral characterization (2002), J. Mol. Catal. B, 17, 91-100.
[Pisanelli 2010] Pisanelli, I.; Kujawa, M.; Gschnitzer, D.; Spadiut, O.; Seiboth, B.; Peterbauer, C. Heterologous expression of an Agaricus meleagris pyranose dehydrogenase-encoding gene in Aspergillus spp. and characterization of the recombinant enzyme (2010), Appl. Microbiol. Biotechnol., 86, 599-606.
[Gonaus 2016] Gonaus, C.; Kittl, R.; Sygmund, C.; Haltrich, D.; Peterbauer, C. Transcription analysis of pyranose dehydrogenase from the basidiomycete Agaricus bisporus and characterization of the recombinantly expressed enzyme (2016), Protein Expr. Purif., 119, 36-44.